1-chloro-2-nitrobenzene degradation

Organisms with evidence: not recorded in this copy
Source: MetaCyc

Reactions in order:
1. 1-chloro-2-nitrobenzene + oxygen + NADH => 3-chlorocatechol + nitrite + NAD+ (EC 1.14.12.23; RXN-16792)
   enzyme: 1-chloro-2-nitrobenzene dioxygenase, encoded by cnbAa (F4Y9I5) + cnbAb (F4Y9I4) + cnbAc (F4Y9J0) + cnbAd (F4Y9J1); cofactors: a Rieske [2Fe-2S] iron-sulfur cluster

Genes (4): cnbAa, cnbAb, cnbAc, cnbAd

Identifier: PWY-7681
Synonyms: 1-chloro-2-nitrobenzene degradation,2-chloronitrobenzene degradation
Pathway class: Dinitrotoluene Degradation
Expected taxonomic range: Bacteria
